Phosphatidylglycerol (cpd11652) in ModelSEED biochemistry

formula C8H12O10PR2, charge -1, mass 301.0; SMILES *C(=O)OC[C@H](COP(=O)([O-])OC[C@@H](O)CO)OC(*)=O

Synonyms: 1,2-diacyl-sn-glycero-3-phospho-(1'-sn-glycerol); 3(3-Phosphatidyl-)glycerol; 3-(3-sn-Phosphatidyl)glycerol; PG-32:0; PG-32:1; PG-34:0; PG-34:1; PG-34:2

KEGG C00344; MetaCyc Phosphatidylglycerols-32-0, Phosphatidylglycerols-32-1, Phosphatidylglycerols-34-0; ChEBI 64716; BiGG pg_SC

Formed in:
- H2O + Phosphatidylglycerophosphate <=> Phosphate + Phosphatidylglycerol (rxn06080, EC 3.1.3.27)
- H2O + 0.01 Phosphatidylglycerophosphate <=> Phosphate + 0.01 Phosphatidylglycerol (rxn09542)
- H2O + 0.02 Phosphatidylglycerophosphate <=> Phosphate + 0.02 Phosphatidylglycerol (rxn13887)
- Acyl-CoA + 1-Acyl-sn-glycero-3-phosphoglycerol <=> CoA + Phosphatidylglycerol (rxn15904, EC 2.3.1.-)
- H2O + pglyp_BS <=> Phosphate + H+ + Phosphatidylglycerol (rxn30211)
- 2 H2O + CTP + 2 Glycerol-3-phosphate + 2 C <=> 2 Phosphate + 2 CoA + CMP + Phosphatidylglycerol (rxn33925, EC 2.3.1.15, 2.3.1.51)
- 2 H2O + CTP + 2 Glycerol-3-phosphate + 2 d <=> 2 Phosphate + 2 CoA + CMP + Phosphatidylglycerol (rxn33926, EC 2.3.1.15, 2.3.1.51)
- an acyl-CoA + 1-acyl-sn-glycero-3-phospho-(1'-sn-glycerol) <=> CoA + Phosphatidylglycerol (rxn50153)
- ADP + H+ + Phosphatidylglycerophosphate <=> ATP + Phosphatidylglycerol (rxn50262)
- Phosphatidylglycerol [inside] <=> Phosphatidylglycerol [outside] (rxn51055)
- H2O + a cardiolipin <=> H+ + Phosphatidylglycerol + a 1,2-diacyl-sn-glycero-3-phosphate (rxn51986)
- H2O [inside] + ATP [inside] + Phosphatidylglycerol [inside] => ADP [inside] + Phosphate [inside] + H+ [inside] + Phosphatidylglycerol [outside] (rxn56075)
Consumed in:
- H2O + Phosphatidylglycerol <=> H+ + Glycerol-3-phosphate + 1,2-Diacyl-sn-glycerol (rxn06079, EC 3.1.4.3)
- CDP-diacylglycerol + Phosphatidylglycerol <=> CMP + H+ + Cardiolipin (rxn06081, EC 2.7.8.-)
- Phosphatidylglycerol + L-Alanyl-tRNA <=> 3-O-L-Alanyl-1-O-phosphatidylglycerol + tRNA (rxn06301, EC 2.3.2.11)
- L-Lysyl-tRNA + Phosphatidylglycerol <=> tRNA + 3-Phosphatidyl-1'-(3'-O-L-lysyl)glycerol (rxn06481, EC 2.3.2.3)
- Phosphatidylglycerol + Membrane-derived-oligosaccharide D-glucose <=> 1,2-Diacyl-sn-glycerol + Membrane-derived-oligosaccharide 6-(glycerophospho)-D-glucose (rxn06715, EC 2.7.8.20)
- Phosphatidylglycerol + Aminoacyl-tRNA <=> tRNA + Aminoacyl-phosphatidylglycerol (rxn06763)
- Phosphatidylglycerol + Diglucosyl-diacylglycerol <=> 1,2-Diacyl-sn-glycerol + Glycerophosphoglycoglycerolipid (rxn06850, EC 2.7.8.20)
- 2 Phosphatidylglycerol <=> Glycerol + Cardiolipin (rxn07267, EC 2.7.8.-)
- 0.01 CDP-diacylglycerol + 0.01 Phosphatidylglycerol <=> CMP + 0.01 Cardiolipin (rxn09553)
- 18.9 Phosphatidylglycerol + 4 Glcbeta1->3acyl2Gro + 42.5 Cardiolipin + 30.3 Diglucosyl-diacylglycerol + 4.3 lysophosphatidylglycerol <=> 100 LIP (rxn11298)
- 15 H2O + Glycerol-3-phosphate + 15 Phosphatidylglycerol <=> 15 1,2-Diacyl-sn-glycerol + (glycerol phosphate)(16) (rxn11313)
- 0.735 Phosphatidylethanolamine + 0.116 Phosphatidylglycerol + 0.149 Cardiolipin <=> 0.8359 generic phospholipid (mass) (rxn12307)
- H2O + Phosphatidylglycerol <=> 0.065 Palmitate + 0.01 ocdca + 0.06 fa1 + 0.065 fa11 + 0.165 fa3 + 0.075 fa6 + 0.19 hexadecenoate + 0.125 octadecenoate + acyl-glycerophosphoglycerol + 0.035 Iso-C13:0 + 0.015 heptadecanoate (n-C17:0) + 0.125 heptadecenoate (n-C17:1) + 0.06 pentadecenoate (n-C15:1) + 0.01 pentadecanoate (n-C15:0) (rxn13739)
- 0.02 CDP-diacylglycerol + 0.02 Phosphatidylglycerol <=> CMP + H+ + 0.02 Cardiolipin (rxn13817)
- 0.04 Phosphatidylglycerol <=> Glycerol + 0.02 Cardiolipin (rxn13818)
- Phosphatidylglycerol + cdpdag_BS <=> CMP + Cardiolipin (rxn30102)
- H2O + Phosphatidylglycerol <=> H+ + Glycerol-3-phosphate + 1,2-Diacyl-sn-glycerol (rxn39318)
- Phosphatidylglycerol + L-Alanyl-tRNA <=> 3-O-L-Alanyl-1-O-phosphatidylglycerol + tRNA(Ala) (rxn39375)
- L-Lysyl-tRNA + Phosphatidylglycerol <=> tRNA(Lys) + 3-Phosphatidyl-1'-(3'-O-L-lysyl)glycerol (rxn39422)
- Phosphatidylglycerol + Membrane-derived-oligosaccharide D-glucose <=> Membrane-derived-oligosaccharide 6-(glycerophospho)-D-glucose + 1,2-Diacyl-sn-glycerol (rxn39468)
- 2 Phosphatidylglycerol <=> Glycerol + a cardiolipin (rxn50005)
- H2O + Phosphatidylglycerol <=> H+ + Glycerol-3-phosphate + a 1,2-diacyl-sn-glycerol (rxn50114)
- Phosphatidylglycerol + a CDP-1,2-diacyl-sn-glycerol <=> CMP + H+ + a cardiolipin (rxn50115)
- Phosphatidylglycerol + a 1,2-diacyl-sn-glycero-3-phosphoethanolamine <=> Aminoethanol + a cardiolipin (rxn51637)
- H2O + Phosphatidylglycerol <=> Carboxylic acid + 1-acyl-sn-glycero-3-phospho-(1'-sn-glycerol) (rxn51911)
- Phosphatidylglycerol + L-cysteinyl-[prolipoprotein] <=> H+ + DL-Glyceryl 1-phosphate + S-1,2-diacyl-sn-glyceryl-L-cysteinyl-[prolipoprotein] (rxn54142)
- H2O + Phosphatidylglycerol <=> Carboxylic acid + 2-acyl-sn-glycero-3-phospho-(1'-sn-glycerol) (rxn56313)
- Phosphatidylglycerol + a 1-acyl-sn-glycero-3-phosphocholine <=> a 1,2-diacyl-sn-glycero-3-phosphocholine + 1-acyl-sn-glycero-3-phospho-(1'-sn-glycerol) (rxn56373)
- 1-Acyl-sn-glycerol 3-phosphate + Phosphatidylglycerol <=> a 1,2-diacyl-sn-glycero-3-phosphate + 1-acyl-sn-glycero-3-phospho-(1'-sn-glycerol) (rxn56386)